# two-component system, autoinducer 2 sensor kinase/phosphatase LuxQ
KEGG ortholog K10909
Symbol: luxQ
EC: 2.7.13.3, 3.1.3.-

## Pathways
Two-component system (map02020)
Quorum sensing (map02024)
Biofilm formation - Vibrio cholerae (map05111)

## Functional classification
KEGG Orthology (KO) > Brite Hierarchies > Protein families: metabolism > Protein kinases
KEGG Orthology (KO) > Brite Hierarchies > Protein families: signaling and cellular processes > Two-component system
Enzymes > 2. Transferases > 2.7  Transferring phosphorus-containing groups > 2.7.13  Protein-histidine kinases > 2.7.13.3  histidine kinase
Protein kinases > Histidine kinases > Lux family [OT]
Two-component system > Lux family > LuxQN/CqsS-LuxU-LuxO (quorum sensing)

## Cross-references
GO: 0000155 0000156

## References
Miller MB et al. Parallel quorum sensing systems converge to regulate virulence in Vibrio cholerae. Cell 110:303-14 (2002) doi:10.1016/S0092-8674(02)00829-2
Milton DL. Quorum sensing in vibrios: complexity for diversification. Int J Med Microbiol 296:61-71 (2006) doi:10.1016/j.ijmm.2006.01.044
Waters CM and Bassler BL. Quorum sensing: cell-to-cell communication in bacteria. Annu Rev Cell Dev Biol 21:319-46 (2005) PMID:16212498 [V.harveyi]
Henke JM and Bassler BL. Three parallel quorum-sensing systems regulate gene expression in Vibrio harveyi. J Bacteriol 186:6902-14 (2004) PMID:15466044 [V.harveyi, V. cholerae]
